Pathway figure: Simplified schematic diagram of inferred H
Paper: Functional characterization of the Hyles euphorbiae hawkmoth transcriptome reveals strong expression of phorbol ester detoxification and seasonal cold hardiness genes. M. Benjamin Barth, et al. Front Zool. 2018;15:20. PMC5930835, Fig. 5

Caption: Simplified schematic diagram of inferred H. euphorbiae carbohydrate metabolism. Glycolysis runs down from glycogen degradation towards GAP and is then entirely directed into glycerol via Akr. Additionally, sorbitol may be produced from G1P originated glucose, though down-regulated FPBase most likely supports the glycerol pathway. The PPP is regulated in a way that most metabolites cycle back as GAP towards glycerol while providing NADPH reducing power. It is not known whether trehalose is produced from glucose at this phase of diapause, even though a TRET1 transcript was up-regulated. We presume that indifferently expressed transcripts are potentially regulated at the protein level via post-translationally signaling cascades as described in the text (details in [, , ]). Alternatively, regulation may have taken place in an earlier diapause phase or was too weak or tissue specific to be detected with our sampling and sequencing scheme. Protein legend: A1e – aldose-1-epimerase; Akr – aldo-keto reductase; Dpa – deoxyribose-phosphate aldolase; Eno – enolase; FPBase – fructose-1,6-bisphosphatase; G1Pase – glucose-1-phosphatase; Gpd – glucose dehydrogenase; Gp – glycogen phosphatase; Gpi – glucose-6-phosphate isomerase; Ippk – inositol polyphosphate phosphatase; Idh – isocitrate dehydrogenase; Itpk – inositol-trisphosphate 3-kinase; Pfk – 6-phospho-fructokinase; Pgk – phosphoglycerate kinase; Pgm – phosphoglycerate mutase; Rpdk – ribose-phosphate diphosphokinase; Suc – succinyl-CoA ligase; Tpp – trehalose-6-phosphatase; Tps – trehalose-6-phosphate synthase; TRET1 – trehalose transporter 1. Metabolite legend: G1P – glucose-1-phosphate; G6P – glucose-6-phosphate; F6P – fructose-6-phosphate; F1,6bisP – fructose-1,6-bisphosphate; GAP – glyceraldehyde-3-phosphate
